Caption: Signal transduction by HER-family. This figure summarizes the interplay between three pathways: MAPK, P13K/AKT, and JAK/STAT. MAPK dramatically enhances transcriptional activation by STAT (). EGFR/HER1 cannot directly activate the P13K/AKT pathway (), but it couples to the ras/MAPK pathway as well as to the ras/PI3K/AKT pathway (). This interplay of pathways forms the source of by-pass resistance to EGFR TKIs. TKD, tyrosine kinase domain; MEK, mitogen activated protein kinase kinase; MAPK, mitogen activated protein kinase; PI3K, phosphoinositide 3-kinase; mTOR, mammalian target of rapamycin; JAK, janus kinase; STAT, signal transducer and activator of transcription.
Paper: The Potential of panHER Inhibition in Cancer. Xiaochun Wang, et al. Front Oncol. 2015;5:2. PMC4309158, F1
Pathway figure: Signal transduction by HER-family
